Equation: spermine + O2 + H2O = 3-aminopropanal + spermidine + H2O2
Participants:
- spermine [spermine(4+)]: CHEBI:45725; formula C10H30N4, charge 4; SMILES [NH3+]CCC[NH2+]CCCC[NH2+]CCC[NH3+]
- O2 [dioxygen]: CHEBI:15379; formula O2, charge 0; SMILES O=O
- H2O [water]: CHEBI:15377; formula H2O, charge 0; SMILES O
- 3-aminopropanal [3-ammoniopropanal]: CHEBI:58374; formula C3H8NO, charge 1; SMILES [NH3+]CCC=O
- spermidine [spermidine(3+)]: CHEBI:57834; formula C7H22N3, charge 3; SMILES [NH3+]CCCC[NH2+]CCC[NH3+]
- H2O2 [hydrogen peroxide]: CHEBI:16240; formula H2O2, charge 0; SMILES OO
Reaction SMILES (left to right): [NH3+]CCC[NH2+]CCCC[NH2+]CCC[NH3+].O=O.[H]O[H]>>[H]C(=O)CC[NH3+].[NH3+]CCCC[NH2+]CCC[NH3+].[H]OO[H]
Status: approved, chemically balanced.

Enzymes curated in Swiss-Prot (14 proteins, 6 organisms):
- Arabidopsis thaliana (Mouse-ear cress): PAO4 (Q8H191; experimental; PMID:18703589); PAO1 (Q9FNA2; experimental; PMID:16778015); PAO3 (Q9LYT1; experimental; PMID:18583528); PAO2 (Q9SKX5; experimental; PMID:21081665); PAO5 (Q9SU79; experimental; PMID:24550437)
- Heliotropium indicum (Indian heliotrope): HSO (A0A8T9EMC0; physiological direction left-to-right; experimental; PMID:35212762)
- Homo sapiens (Human): SMOX (Q9NWM0; experimental; PMID:11454677, PMID:12141946, PMID:12398765)
- Mus musculus (Mouse): Smox (Q99K82; experimental; PMID:12141946, PMID:14764092)
- Oryza sativa subsp. japonica (Rice): PAO7 (Q0J290; experimental; PMID:24634478); PAO5 (Q0J954; experimental; PMID:21796433); PAO1 (Q5NAI7; experimental; PMID:24105034); PAO3 (Q7X809; experimental; PMID:21796433); PAO4 (Q7XR46; experimental; PMID:21796433)
- Saccharomyces cerevisiae (strain ATCC 204508 / S288c) (Baker's yeast): FMS1 (P50264; experimental; PMID:12670477)

Literature: PMID:12398765, PMID:12670477, PMID:1567380, PMID:16778015, PMID:12727196, PMID:12458219, PMID:18583528, PMID:12141946, PMID:18422650, PMID:18703589

Enzyme classification: EC 1.5.3.13, N(1)-acetylpolyamine oxidase; EC 1.5.3.16, spermine oxidase; EC 1.5.3.17, non-specific polyamine oxidase
Gene Ontology function: GO:0052901 spermine oxidase activity
Cross-references: Reactome R-HSA-141341.3; MetaCyc RXN-9015; KEGG R09076
Rhea entry RHEA:25804.
